Relations of Homo sapiens IMPDH1 in Comparative Toxicogenomics Database, through Pathway Commons
Pathway Commons computed the links between genes from records about chemicals. Many just mean that two genes share a chemical or a treatment in the cited papers.

IMPDH1 has its expression controlled by INS [PMID 28628672].
IMPDH1 has its state changed by OGA.
IMPDH1 is affected by 17beta-estradiol [PMID 23019147]; 3-isobutyl-1-methyl-7H-xanthine [PMID 28628672]; 4,4'-sulfonyldiphenol [PMID 28628672]; CGP 52608 [PMID 28238834]; Cuprizon [PMID 34122009]; N(alpha)-methyl-L-tryptophan [PMID 31054353]; O-methyleugenol [PMID 32234424]; aflatoxin B1 [PMID 30157460]; all-trans-retinoic acid [PMID 23724009]; benzo[a]pyrene [PMID 32234424, 32417428]; cadmium dichloride [PMID 26472689]; carbamazepine [PMID 25979313]; cyclosporin A [PMID 25562108]; dexamethasone [PMID 28628672]; dicrotophos [PMID 28302478]; doxorubicin [PMID 29803840]; enzyme inhibitor [PMID 23301498]; gallic acid [PMID 34408198]; haloperidol [PMID 34122009]; indometacin [PMID 28628672]; ivermectin [PMID 32959892]; methotrexate [PMID 17400583]; methyl methanesulfonate [PMID 23649840]; ozone [PMID 35430440]; paracetamol [PMID 17093179, 29067470, 33387578].
IMPDH1 is affected by quercetin [PMID 20596804]; sunitinib [PMID 31533062]; temozolomide [PMID 31758290]; triclosan [PMID 30510588]; valproic acid [PMID 17963808, 23179753, 25979313, 29154799].
IMPDH1 is in a complex with RORA.